# LCAT
Type: protein
Organism: Homo sapiens
Identifier: P04180
Protein name: Phosphatidylcholine-sterol acyltransferase

Curated causal relations that act on it:
APOA1 (Apolipoprotein A-I) up-regulates the activity of LCAT by binding.
  Evidence (PMID 19860440; Homo sapiens): Activation of LCAT by apolipoprotein (apo) A-I on nascent (discoidal) high density lipoproteins (HDL) is essential for formation of mature (spheroidal) HDL during the antiatherogenic process of reverse cholesterol transport. After attachment of LCAT to discoidal HDL, the helix 5/5 domains in apoA-I form amphipathic presentation tunnels for migration of hydrophobic acyl chains and amphipathic UC from the bilayer to the phospholipase A2-like and esterification active sites of LCAT, respectively.